Pathway figure: An overview of plant hormone signaling networks and their crosstalk in stress responses
Paper: Plant hormone-mediated regulation of stress responses. Vivek Verma, et al. BMC Plant Biol. 2016;16:86. PMC4831116, F1
Text mining of the figure suggests these Homo sapiens genes: NPR1, ERF, RGL2, MYC, MYB

Caption: An overview of plant hormone signaling networks and their crosstalk in stress responses. ABA, SA, JA and ET are major players in stress response, with ABA mainly regulating osmotic stresses. SA, JA and ET control biotic stress responses. ABA and GA signaling pathways interact, with DELLAs serving as a crosstalk point, to influence the balance between seed dormancy and germination. SA and JA pathways are antagonistically regulated by several transcription factors. JA-ET crosstalk synergistically. Auxins, GAs and CKs participate in biotic stress responses via SA signaling pathway. CKs also crosstalk with ABA and function in drought and salinity stress responses. Arrows represent positive regulation (accumulation of transcripts, proteins or hormones), and blocked arrows represent negative regulation. For abbreviations refer to text
